Schematic overview of the MAPK signaling pathway
BRAF Mutations as Predictive Biomarker for Response to Anti‐EGFR Monoclonal Antibodies. Emilie M. J. van Brummelen, et al. Oncologist. 2017 Jul;22(7):864-872. PMC5507642, F1

Schematic overview of the MAPK signaling pathway. Adapted with permission from van Geel et al. [].Abbreviations: EGFR, epidermal growth factor receptor; mAb, monoclonal antibody; MAPK, RAS‐RAF‐MEK‐ERK.
